conserved hypothetical protein (PA1854)

Organism: Pseudomonas aeruginosa PAO1
Location: Cytoplasmic Membrane
Specific function: catalytic activity, adenyl nucleotide binding